DDX60L: pathway-derived functional interactions
Reactome functional interaction network. Organism: Homo sapiens.

- DDX60L is acted on by [expression control] STAT1, STAT2.